RHEA:31731: 3-hydroxy-9,10-secoandrosta-1,3,5(10)-triene-9,17-dione monooxygenase

Enzyme classification: EC 1.14.14.12, 3-hydroxy-9,10-secoandrosta-1,3,5(10)-triene-9,17-dione monooxygenase
Equation: 3-hydroxy-9,10-secoandrosta-1,3,5(10)-triene-9,17-dione + FMNH2 + O2 = 3,4-dihydroxy-9,10-secoandrosta-1,3,5(10)-triene-9,17-dione + FMN + H2O + H(+)
Participants:
- 3-hydroxy-9,10-secoandrosta-1,3,5(10)-triene-9,17-dione: CHEBI:63245; formula C19H24O3, charge 0; SMILES Cc1ccc(O)cc1CCC1C(=O)CC[C@]2(C)C(=O)CC[C@@H]12
- FMNH2 [FMNH2(2−)]: CHEBI:57618; formula C17H21N4O9P, charge -2; SMILES Cc1cc2c(cc1C)N(C[C@H](O)[C@H](O)[C@H](O)COP(=O)([O-])[O-])c1[nH]c(=O)[nH]c(=O)c1N2
- O2 [dioxygen]: CHEBI:15379; formula O2, charge 0; SMILES O=O
- 3,4-dihydroxy-9,10-secoandrosta-1,3,5(10)-triene-9,17-dione: CHEBI:15896; formula C19H24O4, charge 0; SMILES Cc1ccc(O)c(O)c1CC[C@@H]1C(=O)CC[C@]2(C)C(=O)CC[C@@H]12
- FMN [FMN(3−)]: CHEBI:58210; formula C17H18N4O9P, charge -3; SMILES Cc1cc2nc3c(=O)[n-]c(=O)nc-3n(C[C@H](O)[C@H](O)[C@H](O)COP(=O)([O-])[O-])c2cc1C
- H2O [water]: CHEBI:15377; formula H2O, charge 0; SMILES O
- H(+) [hydron]: CHEBI:15378; formula H, charge 1; SMILES [H+]
Reaction SMILES (left to right): [H][C@@]12CCC(=O)[C@@]1(C)CCC(=O)C2CCC1=C(C)C=CC(O)=C1.CC1=C(C)C=C2C(=C1)NC1=C(NC(=O)NC1=O)N2C[C@H](O)[C@H](O)[C@H](O)COP(=O)([O-])[O-].O=O>>[H][C@@]12CCC(=O)[C@@]1(C)CCC(=O)[C@@]2([H])CCC1=C(C)C=CC(O)=C1O.CC1=C(C)C=C2C(=C1)/N=C1/C(=O)[N-]C(=O)N=C1N2C[C@H](O)[C@H](O)[C@H](O)COP(=O)([O-])[O-].[H]O[H].[H+]
Status: approved, chemically balanced.
Gene Ontology function: GO:0036383 3-hydroxy-9,10-secoandrosta-1,3,5(10)-triene-9,17-dione monooxygenase activity
Cross-references: MetaCyc RXN-12717; KEGG R09819

Enzymes curated in Swiss-Prot (3 proteins, 3 organisms):
- Mycobacterium tuberculosis (strain ATCC 25618 / H37Rv): hsaA, Flavin-dependent monooxygenase, oxygenase subunit HsaA (P9WJA1; physiological direction left-to-right; experimental; PMID:20448045)
- Mycobacterium tuberculosis (strain CDC 1551 / Oshkosh): hsaA, Flavin-dependent monooxygenase, oxygenase subunit HsaA (P9WJA0; physiological direction left-to-right; by similarity)
- Rhodococcus jostii (strain RHA1): hsaA, Flavin-dependent monooxygenase, oxygenase subunit HsaA (Q0S811)

Literature: PMID:20448045
